Reaction: S-adenosyl-L-homocysteine + 3-O-methylphospho-alpha-D-Man-(1->2)-alpha-D-Man-(1->2)-[alpha-D-Man-(1->3)-alpha-D-Man-(1->3)-alpha-D-Man-(1->2)-alpha-D-Man-(1->2)]n-alpha-D-Man-(1->3)-alpha-D-Man-(1->3)-alpha-D-Man-(1->3)-alpha-D-GlcNAc-di-trans,octa-cis-undecaprenol = S-adenosyl-L-methionine + 3-O-phospho-alpha-D-Man-(1->2)-alpha-D-Man-(1->2)-[alpha-D-Man-(1->3)-alpha-D-Man-(1->3)-alpha-D-Man-(1->2)-alpha-D-Man-(1->2)]n-alpha-D-Man-(1->3)-alpha-D-Man-(1->3)-alpha-D-Man-(1->3)-alpha-D-GlcNAc-di-trans,octa-cis-undecaprenol
Mass and charge balanced.
Compounds:
- S-adenosyl-L-homocysteine (MNXM1102167; chebi:57856), C14H20N6O5S, charge 0, SMILES NC1=NC=NC2=C1N=CN2[C@@H]1O[C@H](CSCC[C@H]([NH3+])C(=O)[O-])[C@@H](O)[C@H]1O
- 3-O-methylphospho-alpha-D-Man-(1->2)-alpha-D-Man-(1->2)-[alpha-D-Man-(1->3)-alpha-D-Man-(1->3)-alpha-D-Man-(1->2)-alpha-D-Man-(1->2)]n-alpha-D-Man-(1->3)-alpha-D-Man-(1->3)-alpha-D-Man-(1->3)-alpha-D-GlcNAc-di-trans,octa-cis-undecaprenol (MNXM728922; chebi:74009), C118H195NO60P3, charge -3, SMILES COP(=O)([O-])O[C@@H]1[C@H](O)[C@@H](O[C@@H]2[C@@H](O[C@@H]3[C@@H](O[C@@H]4[C@H](O)[C@@H](O[C@@H]5[C@H](O)[C@@H](O[C@@H]6[C@@H](O[C@@H]7[C@@H](O[C@@H]8[C@H](O)[C@@H](O[C@@H]9[C@H](O)[C@@H](O[C@H]%10[C@H](O)[C@@H](CO)O[C@H](OP(=O)([O-])OP(=O)([O-])OC/C=C(/C)CC/C=C(/C)CC/C=C(/C)CC/C=C(/C)CC/C=C(/C)CC/C=C(/C)CC/C=C(/C)CC/C=C(/C)CC/C=C(\C)CC/C=C(\C)CCC=C(C)C)[C@@H]%10NC(C)=O)O[C@H](CO)[C@H]9O)O[C@H](CO)[C@H]8O)O[C@H](CO)[C@@H](O)[C@@H]7O)O[C@H](CO)[C@@H](O)[C@@H]6O)O[C@H](CO)[C@H]5O)O[C@H](CO)[C@H]4O)O[C@H](CO)[C@@H](O)[C@@H]3O)O[C@H](CO)[C@@H](O)[C@@H]2O)O[C@H](CO)[C@H]1O
- S-adenosyl-L-methionine (MNXM1363767; chebi:59789), C15H23N6O5S, charge 1, SMILES C[S+](CC[C@H]([NH3+])C(=O)[O-])C[C@H]1O[C@@H](N2C=NC3=C2N=CN=C3N)[C@H](O)[C@@H]1O
- 3-O-phospho-alpha-D-Man-(1->2)-alpha-D-Man-(1->2)-[alpha-D-Man-(1->3)-alpha-D-Man-(1->3)-alpha-D-Man-(1->2)-alpha-D-Man-(1->2)]n-alpha-D-Man-(1->3)-alpha-D-Man-(1->3)-alpha-D-Man-(1->3)-alpha-D-GlcNAc-di-trans,octa-cis-undecaprenol (MNXM728672; chebi:74008), C117H192NO60P3, charge -4, SMILES CC(=O)N[C@H]1[C@@H](OP(=O)([O-])OP(=O)([O-])OC/C=C(/C)CC/C=C(/C)CC/C=C(/C)CC/C=C(/C)CC/C=C(/C)CC/C=C(/C)CC/C=C(/C)CC/C=C(/C)CC/C=C(\C)CC/C=C(\C)CCC=C(C)C)O[C@H](CO)[C@@H](O)[C@@H]1O[C@H]1O[C@H](CO)[C@@H](O)[C@H](O[C@H]2O[C@H](CO)[C@@H](O)[C@H](O[C@H]3O[C@H](CO)[C@@H](O)[C@H](O)[C@@H]3O[C@H]3O[C@H](CO)[C@@H](O)[C@H](O)[C@@H]3O[C@H]3O[C@H](CO)[C@@H](O)[C@H](O[C@H]4O[C@H](CO)[C@@H](O)[C@H](O[C@H]5O[C@H](CO)[C@@H](O)[C@H](O)[C@@H]5O[C@H]5O[C@H](CO)[C@@H](O)[C@H](O)[C@@H]5O[C@H]5O[C@H](CO)[C@@H](O)[C@H](OP(=O)([O-])[O-])[C@@H]5O)[C@@H]4O)[C@@H]3O)[C@@H]2O)[C@@H]1O

The same reaction in each source database:
- KEGG: S-Adenosyl-L-methionine + 3-O-Phospho-alpha-D-Man-(1->2)-alpha-D-Man-(1->2)-[alpha-D-Man-(1->3)-alpha-D-Man-(1->3)-alpha-D-Man-(1->2)-alpha-D-Man-(1->2)]n-alpha-D-Man-(1->3)-alpha-D-Man-(1->3)-alpha-D-Man-(1->3)-alpha-D-GlcNAc-diphospho-ditrans,octacis-undecaprenol <=> S-Adenosyl-L-homocysteine + 3-O-Methylphospho-alpha-D-Man-(1->2)-alpha-D-Man-(1->2)-[alpha-D-Man-(1->3)-alpha-D-Man-(1->3)-alpha-D-Man-(1->2)-alpha-D-Man-(1->2)]n-alpha-D-Man-(1->3)-alpha-D-Man-(1->3)-alpha-D-Man-(1->3)-alpha-D-GlcNAc-diphospho-ditrans,octacis-undecaprenol

Names: S-adenosyl-L-methionine:3-O-phospho-alpha-D-Man-(1->2)-alpha-D-Man-(1->2)-alpha-D-Man-(1->3)-alpha-D-Man-(1->3)-[alpha-D-Man-(1->2)-alpha-D-Man-(1->2)-alpha-D-Man-(1->3)-alpha-D-Man-(1->3)]n-alpha-D-Man-(1->3)-alpha-D-Man-(1->3)-alpha-D-GlcNAc-alpha-diphospho-ditrans,octacis-undecaprenol 3-phospho-methyltransferase; 3-O-phospho-polymannosyl GlcNAc-diphospho-ditrans,octacis-undecaprenol 3-phospho-methyltransferase
EC numbers: 2.1.1.294 (3-O-phospho-polymannosyl GlcNAc-diphospho-ditrans,octacis-undecaprenol 3-phospho-methyltransferase)
Source identifiers: KEGG R10658
MetaNetX MNXR150896
